Relations of Homo sapiens HOXB13 in PhosphoSitePlus, through Pathway Commons

HOXB13 has its phosphorylation controlled by MTOR [PMID 37409967].